Curated chemical-gene interactions, Comparative Toxicogenomics Database
Organism: Mus musculus

Effects on cell and tissue processes:
- the compound results in decreased viral life cycle, in Fibroblasts, Cell Line, Transformed (PMID 30918074)

Compound: Phenazopyridine (MeSH D010621)
